Organism: Neisseria gonorrhoeae (strain NCCP11945)

Sub-pathway: L-histidine from 5-phospho-alpha-D-ribose 1-diphosphate
Step 1 of 9: ATP phosphoribosyltransferase regulatory subunit, gene hisZ (NGK_0557), UniProt B4RK97
  Location: Cytoplasm
  Function: Required for the first step of histidine biosynthesis. May allow the feedback regulation of ATP phosphoribosyltransferase activity by histidine.
  Evidence for the pathway: by sequence model
Step 3 of 9: Phosphoribosyl-AMP cyclohydrolase, gene hisI (NGK_0342), UniProt B4RJN2, EC 3.5.4.19
  1-(5-phospho-beta-D-ribosyl)-5'-AMP + H2O = 1-(5-phospho-beta-D-ribosyl)-5-[(5-phospho-beta-D-ribosylamino)methylideneamino]imidazole-4-carboxamide [RHEA:20049]
  Cofactors: Mg(2+), Zn(2+)
  Location: Cytoplasm
  Function: Catalyzes the hydrolysis of the adenine ring of phosphoribosyl-AMP.
  Evidence for the pathway: by sequence model
Step 4 of 9: 1-(5-phosphoribosyl)-5-[(5-phosphoribosylamino)methylideneamino] imidazole-4-carboxamide isomerase, gene hisA (NGK_0345), UniProt B4RJN4, EC 5.3.1.16
  1-(5-phospho-beta-D-ribosyl)-5-[(5-phospho-beta-D-ribosylamino)methylideneamino]imidazole-4-carboxamide = 5-[(5-phospho-1-deoxy-D-ribulos-1-ylimino)methylamino]-1-(5-phospho-beta-D-ribosyl)imidazole-4-carboxamide [RHEA:15469]
  Location: Cytoplasm
  Evidence for the pathway: by sequence model
Step 5 of 9: Imidazole glycerol phosphate synthase subunit HisF, gene hisF (NGK_0343), UniProt B4RJN3, EC 4.3.2.10
  5-[(5-phospho-1-deoxy-D-ribulos-1-ylimino)methylamino]-1-(5-phospho-beta-D-ribosyl)imidazole-4-carboxamide + L-glutamine = D-erythro-1-(imidazol-4-yl)glycerol 3-phosphate + 5-amino-1-(5-phospho-beta-D-ribosyl)imidazole-4-carboxamide + L-glutamate + H(+) [RHEA:24793]
  Location: Cytoplasm
  Function: IGPS catalyzes the conversion of PRFAR and glutamine to IGP, AICAR and glutamate. The HisF subunit catalyzes the cyclization activity that produces IGP and AICAR from PRFAR using the ammonia provided by the HisH subunit.
  Evidence for the pathway: by sequence model
Step 7 of 9: Histidinol-phosphate aminotransferase, gene hisC (NGK_0266), UniProt B4RJ05, EC 2.6.1.9
  L-histidinol phosphate + 2-oxoglutarate = 3-(imidazol-4-yl)-2-oxopropyl phosphate + L-glutamate [RHEA:23744]
  Cofactors: pyridoxal 5'-phosphate
  Evidence for the pathway: by sequence model

Pathway: L-histidine biosynthesis (amino-acid biosynthesis) in Neisseria gonorrhoeae (strain NCCP11945).
